Reaction: 2-phenylacetamide (MNXM2073) = phenylacetonitrile (MNXM2709) + H2O (WATER)
Mass and charge balanced.
Compounds:
- 2-phenylacetamide (MNXM2073; chebi:16562), C8H9NO, charge 0, SMILES NC(=O)CC1=CC=CC=C1
- phenylacetonitrile (MNXM2709; chebi:25979), C8H7N, charge 0, SMILES N#CCC1=CC=CC=C1
- H2O (WATER; mnx:WATER), H2O, charge 0, SMILES [H]O[H]

The same reaction in each source database:
- KEGG: Phenylacetonitrile + H2O <=> 2-Phenylacetamide
- ModelSEED: H2O + Benzyl cyanide = 2-Phenylacetamide

Names: 2-phenylacetamide hydro-lyase (nitrile-forming); R07854; nitrile hydratase
EC numbers: 4.2.1.84 (nitrile hydratase)
Source identifiers: KEGG R07854, ModelSEED rxn07644
MetaNetX MNXR111437
